A KEGG ortholog group

## Reactions catalysed
  Phospholipid + 1,2-Diacyl-sn-glycerol <=> Lysophospholipid + Triacylglycerol (R05333)

## Pathways
  Glycerolipid metabolism (map00561)
  Metabolic pathways (map01100)
  Biosynthesis of secondary metabolites (map01110)

## Functional classification
  Enzymes > 2. Transferases > 2.3  Acyltransferases > 2.3.1  Transferring groups other than aminoacyl groups > 2.3.1.158  this ortholog

The ortholog described above: phospholipid:diacylglycerol acyltransferase
KEGG ortholog K00679
EC: 2.3.1.158

## Genes in model organisms
  Saccharomyces cerevisiae (budding yeast): LRO1
  Arabidopsis thaliana (thale cress): AT3G44830, PDAT
  Schizosaccharomyces pombe (fission yeast): plh1
  Oryza sativa japonica (Japanese rice): 4347190

## Cross-references
  GO: 0046027

## References
  Dahlqvist A et al. Phospholipid:diacylglycerol acyltransferase: an enzyme that catalyzes the acyl-CoA-independent formation of triacylglycerol in yeast and plants. Proc Natl Acad Sci U S A 97:6487-92 (2000) doi:10.1073/pnas.120067297
